MNXR168057: reaction in the MetaNetX namespace

Reaction: N-hexadecanoyl-sphinganine-1-phosphocholine (MNXM1104859) + a 1,2-diacyl-sn-glycerol (MNXM1108364) = a 1,2-diacyl-sn-glycero-3-phosphocholine (MNXM1364390) + N-hexadecanoylsphinganine (MNXM46082)
Mass and charge balanced.
Compounds:
- N-hexadecanoyl-sphinganine-1-phosphocholine (MNXM1104859; chebi:78647), C39H81N2O6P, charge 0, SMILES CCCCCCCCCCCCCCCC(=O)N[C@@H](COP(=O)([O-])OCC[N+](C)(C)C)[C@H](O)CCCCCCCCCCCCCCC
- a 1,2-diacyl-sn-glycerol (MNXM1108364; chebi:17815), C5H6O5*2, charge 0, SMILES [*]C(=O)OC[C@H](CO)OC([*])=O
- a 1,2-diacyl-sn-glycero-3-phosphocholine (MNXM1364390; chebi:57643), C10H18NO8P*2, charge 0, SMILES [*]C(=O)OC[C@H](COP(=O)([O-])OCC[N+](C)(C)C)OC([*])=O
- N-hexadecanoylsphinganine (MNXM46082; chebi:67042), C34H69NO3, charge 0, SMILES CCCCCCCCCCCCCCCC(=O)N[C@@H](CO)[C@H](O)CCCCCCCCCCCCCCC

The same reaction in each source database:
- Rhea 41796: N-hexadecanoylsphinganine + a 1,2-diacyl-sn-glycero-3-phosphocholine = N-hexadecanoyl-sphinganine-1-phosphocholine + a 1,2-diacyl-sn-glycerol
